PRKCD: innate immunity interactions
Curated in InnateDB. Organism: Homo sapiens.

MS4A2 physically associates with PRKCD (physical association). anti bait coimmunoprecipitation, basophilic leukemia cell line, PMID 19356729
PRKCD physically associates with TIRAP (MAL) (physical association). docking, PMID 24840642